Pathway: L-lysine biosynthesis via DAP pathway
Organism: Synechococcus elongatus (strain ATCC 33912 / PCC 7942 / FACHB-805) (Anacystis nidulans R2)

Class: Amino-acid biosynthesis

Sub-pathway: (S)-tetrahydrodipicolinate from L-aspartate
Step 3 of 4: 4-hydroxy-tetrahydrodipicolinate synthase, gene dapA (Synpcc7942_1847), UniProt Q31M42, EC 4.3.3.7
  L-aspartate 4-semialdehyde + pyruvate = (2S,4S)-4-hydroxy-2,3,4,5-tetrahydrodipicolinate + H2O + H(+) [RHEA:34171]
  Location: Cytoplasm
  Evidence for the pathway: by sequence model
Step 4 of 4: 4-hydroxy-tetrahydrodipicolinate reductase, gene dapB (Synpcc7942_2136), UniProt Q31LA3, EC 1.17.1.8
  (S)-2,3,4,5-tetrahydrodipicolinate + NAD(+) + H2O = (2S,4S)-4-hydroxy-2,3,4,5-tetrahydrodipicolinate + NADH + H(+) [RHEA:35323]
  (S)-2,3,4,5-tetrahydrodipicolinate + NADP(+) + H2O = (2S,4S)-4-hydroxy-2,3,4,5-tetrahydrodipicolinate + NADPH + H(+) [RHEA:35331]
  Location: Cytoplasm
  Evidence for the pathway: by sequence model

Sub-pathway: LL-2,6-diaminopimelate from (S)-tetrahydrodipicolinate (aminotransferase route)
Step 1 of 1: LL-diaminopimelate aminotransferase, gene dapL (Synpcc7942_0853), UniProt Q31PY6, EC 2.6.1.83
  (2S,6S)-2,6-diaminopimelate + 2-oxoglutarate = (S)-2,3,4,5-tetrahydrodipicolinate + L-glutamate + H2O + H(+) [RHEA:23988]
  Cofactors: pyridoxal 5'-phosphate
  Evidence for the pathway: by sequence model

Sub-pathway: DL-2,6-diaminopimelate from LL-2,6-diaminopimelate
Step 1 of 1: Diaminopimelate epimerase, gene dapF (Synpcc7942_1927), UniProt Q31LW2, EC 5.1.1.7
  (2S,6S)-2,6-diaminopimelate = meso-2,6-diaminopimelate [RHEA:15393]
  Location: Cytoplasm
  Function: Catalyzes the stereoinversion of LL-2,6-diaminopimelate (L,L-DAP) to meso-diaminopimelate (meso-DAP), a precursor of L-lysine and an essential component of the bacterial peptidoglycan.
  Evidence for the pathway: by sequence model
